# YbzH regulon

Organism: Bacillus licheniformis DSM 13
Source: RegPrecise 3
Regulator type: Transcription factor
Regulation mode: repressor
Size: 2 genes in 2 operons
Method: comparative genomics reconstruction; positions are relative to the first gene's start codon

Regulated operons:
Operon ybcL
  Site: ATATCGACATATTTCGATGT at -93 (score 6.5)
  ybcL (BLi00210): Putative efflux transporter
Operon ybzH
  Site: ATATTGACAATTTTCGATAT at -29 (score 6.1)
  ybzH (BLi00209): Transcriptional regulator, ArsR family

Biological process: Metabolite transport
Regulator family: ArsR
Regulator locus tag: BLi00209
Regulog: YbzH - Bacillales
